Organism: Candida albicans (Yeast)

Sub-pathway: 5-amino-1-(5-phospho-D-ribosyl)imidazole-4-carboxamide from 5-amino-1-(5-phospho-D-ribosyl)imidazole-4-carboxylate
Step 1 of 2: Phosphoribosylaminoimidazole-succinocarboxamide synthase, gene ADE1, UniProt P43060, EC 6.3.2.6
  5-amino-1-(5-phospho-D-ribosyl)imidazole-4-carboxylate + L-aspartate + ATP = (2S)-2-[5-amino-1-(5-phospho-beta-D-ribosyl)imidazole-4-carboxamido]succinate + ADP + phosphate + 2 H(+) [RHEA:22628]

Pathway: IMP biosynthesis via de novo pathway (purine metabolism) in Candida albicans (Yeast).
